unsaturated, even numbered fatty acid beta-oxidation in an organism that the file does not name
Subsystem of Published model mus_musculus, a genome-scale metabolic model of an organism that the file does not name. It holds 2 reactions.
The model file names no subsystems; reactions are grouped by the subsystem or pathway that their identifiers have in BiGG, VMH, KEGG or MetaCyc, so a group may be only a fragment of its pathway.

- H2O + Crotonoyl-CoA -> 3-Hydroxybutanoyl-CoA in the cytosol. rxn03874, no gene assigned.
- H2O_mt [cytosol] + Crotonoyl-CoA_mt [mitochondria] -> 3-Hydroxybutanoyl-CoA_mt [mitochondria]. rxn03874, no gene assigned.